iIT341: Alanine Metabolism
Organism: Helicobacter pylori 26695
3 reactions and 3 genes.

1. L-alanine dehydrogenase (ALAD_L), EC 1.4.1.1
   L-Alanine + H2O + NAD+ -> H+ + NADH + Ammonium + Pyruvate  (cytosol)
   Genes: HP1398
   Rhea 18405, 18408; KEGG R00396; MetaNetX MNXR95687

2. Alanine racemase (ALAR), EC 5.1.1.1
   L-Alanine <-> D-Alanine  (cytosol)
   Genes: HP0941
   Rhea 20252, 20251; KEGG R00401; MetaNetX MNXR95693

3. D-Amino acid dehydrogenase (DAAD), EC 1.4.99.1
   D-Alanine + FAD + H2O -> FADH2 + Ammonium + Pyruvate  (cytosol)
   Genes: HP0943
   MetaNetX MNXR97073